Enzyme class EC 1.5.98.-: Oxidoreductases > Acting on the CH-NH group of donors > With other, known, acceptors

Members:

- EC 1.5.98.1: methylenetetrahydromethanopterin dehydrogenase. 5,10-methylenetetrahydromethanopterin + oxidized coenzyme F420-(gamma-L-Glu)(n) + 2 H(+) = 5,10-methenyl-5,6,7,8-tetrahydromethanopterin + reduced coenzyme F420-(gamma-L-Glu)(n)
- EC 1.5.98.2: 5,10-methylenetetrahydromethanopterin reductase. 5-methyl-5,6,7,8-tetrahydromethanopterin + oxidized coenzyme F420-(gamma-L-Glu)(n) + H(+) = 5,10-methylenetetrahydromethanopterin + reduced coenzyme F420-(gamma-L-Glu)(n)
- EC 1.5.98.3: coenzyme F420:methanophenazine dehydrogenase. methanophenazine + reduced coenzyme F420-(gamma-L-Glu)(n) = dihydromethanophenazine + oxidized coenzyme F420-(gamma-L-Glu)(n) + H(+)
